EC 2.3.1.246: 3,5-dihydroxyphenylacetyl-CoA synthase (BRENDA)
Reaction: 4 malonyl-CoA = (3,5-dihydroxyphenylacetyl)-CoA + 3 CoA + 4 CO2 + H2O
Class: Transferases > Acyltransferases > Transferring groups other than aminoacyl groups
Synonyms: dpgA
KEGG pathways: Biosynthesis of secondary metabolites

Tseng, C.C.; McLoughlin, S.M.; Kelleher, N.L.; Walsh, C.T. Role of the active site cysteine of DpgA, a bacterial type III polyketide synthase (2004), Biochemistry, 43, 970-980.
Organisms: Amycolatopsis mediterranei
Natural substrates and products: 4 malonyl-CoA -> 3,5-dihydroxyphenylacetyl-CoA + 3 CoA + 4 CO2 + H2O (the enzyme is involved in biosynthesis of 3,5-dihydroxyphenylglycine, a key nonproteinogenic residue in the vancomycin family of antibiotics)
Substrates and products: 4 malonyl-CoA -> 3,5-dihydroxyphenylacetyl-CoA + 3 CoA + 4 CO2 + H2O
KM: 0.015 mM for malonyl-CoA (pH 7.5, 24°C, wild-type enzyme); 0.13 mM for malonyl-CoA (pH 7.5, 24°C, mutant enzyme C160S)
kcat: 0.0029 s-1 for malonyl-CoA (pH 7.5, 24°C, mutant enzyme C160S); 0.0135 s-1 for malonyl-CoA (pH 7.5, 24°C, wild-type enzyme)
kcat/KM: 0.02 mM-1 s-1 for malonyl-CoA (pH 7.5, 24°C, mutant enzyme C160S); 0.9 mM-1 s-1 for malonyl-CoA (pH 7.5, 24°C, wild-type enzyme)
Variants: C160A (kcat/Km for malonyl-CoA is 0.16% compared to the kcat/Km-value of the wild-type enzyme. The mutant shows an increased partition ratio for malonyl-CoA decarboxylation to acetyl-CoA vs condensation to 3,5-dihydroxyphenylacetyl-CoA, reflecting more uncoupling in the mutant enzyme); C160S (kcat/Km for malonyl-CoA is 2.3% compared to the kcat/Km-value of the wild-type enzyme); C190A (mutant retains wild-type activity); H296A (mutant has a 6fold drop in kcat)
pH optimum: 7.5 (assay at)
Temperature optimum: 24 °C (assay at)
Names used: dpgA

Wu, H.C.; Li, Y.S.; Liu, Y.C.; Lyu, S.Y.; Wu, C.J.; Li, T.L. Chain elongation and cyclization in type III PKS DpgA (2012), Chembiochem, 13, 862-871.
Organisms: Amycolatopsis orientalis
Substrates and products: 4 malonyl-CoA -> (3,5-dihydroxyphenylacetyl)-CoA + 3 CoA + 4 CO2 + H2O (diketyl-CoA and triketyl-CoA are confirmed to be the intermediates in the enzyme catalyzed synthesis of (3,5-dihydroxyphenylacetyl)-CoA. Polyketone intermediates alternate between the Cys160 residue and CoA through transthioesterification reactions, in which the chain is elongated by enolate attack on the thioester carbon of the enzyme-bound (poly)ketide intermediate by decarboxylation in malonyl-CoA or polyketide-CoA. Polyketone cyclization likely arises on CoA but not on the enzyme. Experimental data suggest that cyclization of linear tetraketidyl-CoA occurs in concert with or before decarboxylation of the terminal carboxyl group)
Variants: C160A/C190A (formation of (3,5-dihydroxyphenylacetyl)-CoA is barely detectable)
Subunits: dimer (2 * 41593, electrospray mass spectrometry)
Molecular weight: 41593 Da (2 * 41593, electrospray mass spectrometry)
pH optimum: 7.5 (assay at)
Temperature optimum: 25 °C (assay at)
Names used: dpgA

Pfeifer, V.; Nicholson, G.J.; Ries, J.; Recktenwald, J.; Schefer, A.B.; Shawky, R.M.; Schröder, J.; Wohlleben, W.; Pelzer, S. A polyketide synthase in glycopeptide biosynthesis: the biosynthesis of the non-proteinogenic amino acid (S)-3,5-dihydroxyphenylglycine (2001), J. Biol. Chem., 276, 38370-38377.
Organisms: Amycolatopsis mediterranei
Protein: dpgA (Q939X3)
Natural substrates and products: 4 malonyl-CoA -> (3,5-dihydroxyphenylacetyl)-CoA + 3 CoA + 4 CO2 + H2O (the enzyme is involved in the biosynthesis of the non-proteinogenic amino acid (S)-3,5-dihydroxyphenylglycine, a component of the vancomycin-type antibiotic balhimycin)
Substrates and products: 4 malonyl-CoA -> (3,5-dihydroxyphenylacetyl)-CoA + 3 CoA + 4 CO2 + H2O
Function: malfunction (inactivation of dpgA results in loss of balhimycin production, and restoration is achieved by supplementation with 3,5-dihydroxyphenylacetate); physiological function (the enzyme is involved in the biosynthesis of the non-proteinogenic amino acid (S)-3,5-dihydroxyphenylglycine, a component of the vancomycin-type antibiotic balhimycin)
pH optimum: 7.5 (assay at)
Temperature optimum: 30 °C (assay at)
Cloning: expressed in Streptomyces lividans
Names used: dpgA

Chen, H.; Tseng, C.C.; Hubbard, B.K.; Walsh, C.T. Glycopeptide antibiotic biosynthesis: enzymatic assembly of the dedicated amino acid monomer (S)-3,5-dihydroxyphenylglycine (2001), Proc. Natl. Acad. Sci. USA, 98, 14901-14906.
Organisms: Amycolatopsis orientalis, Amycolatopsis orientalis NRRL 18098
pH optimum: 7.5 (assay at) [Amycolatopsis orientalis]
Temperature optimum: 24 °C (assay at) [Amycolatopsis orientalis]
Cloning: expressed in Escherichia coli [Amycolatopsis orientalis]
Names used: dpgA [Amycolatopsis orientalis]